MNXR180006: R05351_c

Reaction: NADH (MNXM10) + acetyl-CoA (MNXM1104266) + ADP (MNXM40333) = oxirane (MNXM2550) + CoA (MNXM727276) + NAD(+) (MNXM8)
Not balanced or not checked.
Compounds:
- NADH (MNXM10; chebi:57945), C21H27N7O14P2, charge -2, SMILES NC(=O)C1=CN([C@@H]2O[C@H](COP(=O)([O-])OP(=O)([O-])OC[C@H]3O[C@@H](N4C=NC5=C4N=CN=C5N)[C@H](O)[C@@H]3O)[C@@H](O)[C@H]2O)C=CC1
- acetyl-CoA (MNXM1104266; chebi:57288), C23H34N7O17P3S, charge -4, SMILES CC(=O)SCCNC(=O)CCNC(=O)[C@H](O)C(C)(C)COP(=O)([O-])OP(=O)([O-])OC[C@H]1O[C@@H](N2C=NC3=C2N=CN=C3N)[C@H](O)[C@@H]1OP(=O)([O-])[O-]
- ADP (MNXM40333; chebi:456216), C10H12N5O10P2, charge -3, SMILES NC1=NC=NC2=C1N=CN2[C@@H]1O[C@H](COP(=O)([O-])OP(=O)([O-])[O-])[C@@H](O)[C@H]1O
- oxirane (MNXM2550; chebi:27561), C2H4O, charge 0, SMILES C1CO1
- CoA (MNXM727276; chebi:57287), C21H32N7O16P3S, charge -4, SMILES CC(C)(COP(=O)([O-])OP(=O)([O-])OC[C@H]1O[C@@H](N2C=NC3=C2N=CN=C3N)[C@H](O)[C@@H]1OP(=O)([O-])[O-])[C@@H](O)C(=O)NCCC(=O)NCCS
- NAD(+) (MNXM8; chebi:57540), C21H26N7O14P2, charge -1, SMILES NC(=O)C1=CC=C[N+]([C@@H]2O[C@H](COP(=O)([O-])OP(=O)([O-])OC[C@H]3O[C@@H](N4C=NC5=C4N=CN=C5N)[C@H](O)[C@@H]3O)[C@@H](O)[C@H]2O)=C1
EC numbers: 1.1.1.-

The same reaction in each source database:
- ModelSEED rxn31700 (R05351_c): NAD + CoA + Ethylene oxide = NADH + ADP + Acetyl-CoA
